Reaction: 2-acyl-sn-glycero-3-phosphocholine acylhydrolase
KEGG reaction R02747

[Equation]
2-Acyl-sn-glycero-3-phosphocholine + H2O <=> sn-Glycero-3-phosphocholine + Fatty acid

[Compounds]
* H2O (C00001, H2O)
* Fatty acid (C00162, CHO2R)
* sn-Glycero-3-phosphocholine (C00670, C8H21NO6P)
* 2-Acyl-sn-glycero-3-phosphocholine (C04233, C9H20NO7PR)

[Substrate-product pairs]
* sn-Glycero-3-phosphocholine / 2-Acyl-sn-glycero-3-phosphocholine (RC00037)
* Fatty acid / 2-Acyl-sn-glycero-3-phosphocholine (RC00094)

[Pathways]
* Glycerophospholipid metabolism (map00564)

[Enzymes]
* lysophospholipase (EC 3.1.1.5)

[Orthologs]
* lysophospholipase II (LYPLA2, K06130): human LYPLA2; Arabidopsis AT3G15650, AT5G20060
* phospholipase B1, membrane-associated (PLB1, PLB, K14621): human PLB1
* lysophospholipid hydrolase (NTE, NRE, K14676): human PNPLA6, PNPLA7; budding yeast NTE1
